Regulon: NagQ regulon
Organism: Xanthomonas axonopodis pv. citri str. 306
Source: RegPrecise 3
Regulator type: Transcription factor
Regulation mode: repressor
Size: 5 genes in 1 operons
Method: comparative genomics reconstruction; positions are relative to the first gene's start codon
Biological process: N-acetylglucosamine utilization
Effector: N-acetylglucosamine
Regulator family: GntR/Others
Regulator locus tag: XAC0711
Regulog: NagQ - Xanthomonadales

Regulated operons:
Operon nagQ-nagP-nagR-nagB2-nagA
  Site: TTGGTACTATATTGGACCT at -50 (score 7.5)
  nagQ (XAC0711): Predicted transcriptional regulator of N-Acetylglucosamine utilization, GntR family
  nagP (XAC0712): N-acetyl glucosamine transporter, NagP
  nagR (XAC0713): Transcriptional regulator of N-acetylglucosamine utilization, LacI family
  nagB2 (XAC0714): Glucosamine-6-phosphate deaminase [isomerizing], alternative (EC 3.5.99.6)
  nagA (XAC0715): N-acetylglucosamine-6-phosphate deacetylase (EC 3.5.1.25)
